Lipids PhosphatidylethanolaminePhosphatidylserineMetabolism in an unnamed organism
Subsystem of plata_orig_xml (BioModels MODEL2408040005), a genome-scale metabolic model of an unnamed organism. It holds 15 reactions.

1. Cardiolipin hydrolase (periplasm, n-C12:0)
   cardiolipin tetradodecanoyl n C120 + H2O → H + 1 2 didodecanoyl sn glycerol 3 phosphate + Phosphatidylglycerol didodecanoyl n C120  (cytoplasm)

2. Cardiolipin hydrolase (periplasm, n-C14:0)
   cardiolipin tetratetradecanoyl n C140 + H2O → H + 1 2 ditetradecanoyl sn glycerol 3 phosphate + Phosphatidylglycerol ditetradecanoyl n C140  (cytoplasm)

3. Cardiolipin hydrolase (periplasm, n-C14:1)
   cardiolipin tetratetradec 7 enoyl n C141 + H2O → H + 1 2 ditetradec 7 enoyl sn glycerol 3 phosphate + Phosphatidylglycerol ditetradec 7 enoyl n C141  (cytoplasm)

4. Cardiolipin hydrolase (periplasm, n-C16:0)
   cardiolipin tetrahexadecanoyl n C160 + H2O → H + 1 2 dihexadecanoyl sn glycerol 3 phosphate + Phosphatidylglycerol dihexadecanoyl n C160  (cytoplasm)

5. Cardiolipin hydrolase (periplasm, n-C16:1)
   cardiolipin tetrahexadec 9 enoyl n C161 + H2O → H + 1 2 dihexadec 9 enoyl sn glycerol 3 phosphate + Phosphatidylglycerol dihexadec 9 enoyl n C161  (cytoplasm)

6. Cardiolipin hydrolase (periplasm, n-C18:0)
   cardiolipin tetraoctadecanoyl n C180 + H2O → H + 1 2 dioctadecanoyl sn glycerol 3 phosphate + Phosphatidylglycerol dioctadecanoyl n C180  (cytoplasm)

7. Cardiolipin hydrolase (periplasm, n-C18:1)
   cardiolipin tetraoctadec 11 enoyl n C181 + H2O → H + 1 2 dioctadec 11 enoyl sn glycerol 3 phosphate + Phosphatidylglycerol dioctadec 11 enoyl n C181  (cytoplasm)

8. triacylglycerol lipase, EC 3.1.1.3
   H2O + triacylglycerol → Lipid + diacylglycerol + H  (cytoplasm)

9. phosphatidylglycerophosphatase, EC 3.1.3.27
   H2O + Phosphatidylglycerophosphate didodecanoyl n C120 → Phosphatidylglycerol didodecanoyl n C120 + Phosphate  (cytoplasm)

10. phosphatidylglycerophosphatase, EC 3.1.3.27
   H2O + Phosphatidylglycerophosphate ditetradecanoyl n C140 → Phosphatidylglycerol ditetradecanoyl n C140 + Phosphate  (cytoplasm)

11. phosphatidylglycerophosphatase, EC 3.1.3.27
   H2O + Phosphatidylglycerophosphate ditetradec 7 enoyl n C141 → Phosphatidylglycerol ditetradec 7 enoyl n C141 + Phosphate  (cytoplasm)

12. phosphatidylglycerophosphatase, EC 3.1.3.27
   H2O + Phosphatidylglycerophosphate dihexadecanoyl n C160 → Phosphatidylglycerol dihexadecanoyl n C160 + Phosphate  (cytoplasm)

13. phosphatidylglycerophosphatase, EC 3.1.3.27
   H2O + Phosphatidylglycerophosphate dihexadec 9 enoyl n C161 → Phosphatidylglycerol dihexadec 9 enoyl n C161 + Phosphate  (cytoplasm)

14. phosphatidylglycerophosphatase, EC 3.1.3.27
   H2O + Phosphatidylglycerophosphate dioctadecanoyl n C180 → Phosphatidylglycerol dioctadecanoyl n C180 + Phosphate  (cytoplasm)

15. phosphatidylglycerophosphatase, EC 3.1.3.27
   H2O + Phosphatidylglycerophosphate dioctadec 11 enoyl n C181 → Phosphatidylglycerol dioctadec 11 enoyl n C181 + Phosphate  (cytoplasm)